Pathway figure: KEGG analysis of STRING network of C
Paper: Systemic Approach to Virulence Gene Network Analysis for Gaining New Insight into Cryptococcal Virulence. Antoni N. Malachowski, et al. Front Microbiol. 2016;7:1652. PMC5081415, FIGURE 4
Candidate Homo sapiens genes, from OCR of the figure and alias matching: MSL1, MSI1, ALL1, NRG1, ZNF2, MBS1, CCR4, CNA1, URAD, PCK1, CIRSR, CPS1, UXS1, PLB1, CCN1

Caption: KEGG analysis of STRING network of C. neoformans. Our study underlines the importance of the mitogen-activated protein kinase (MAPK) pathway in the virulence network of C. neoformans. STRING analysis also shows enrichment of galactoxylomannan synthesis and transport, supporting previous findings regarding the importance of this capsule saccharide. The central role of kinases in the C. neoformans virulence network is also underlined, as is expected from an opportunistic pathogen that requires rapid upregulation of virulence factors upon entry into the host.
